L-methionine biosynthesis via salvage pathway in Xanthomonas campestris pv. campestris (strain 8004)

Class: Amino-acid biosynthesis

Sub-pathway: L-methionine from S-methyl-5-thio-alpha-D-ribose 1-phosphate
Step 1 of 6: Methylthioribose-1-phosphate isomerase, gene mtnA (XC_2661), UniProt Q4UTB3, EC 5.3.1.23
  5-(methylsulfanyl)-alpha-D-ribose 1-phosphate = 5-(methylsulfanyl)-D-ribulose 1-phosphate [RHEA:19989]
  Evidence for the pathway: by sequence model
Step 2 of 6: Methylthioribulose-1-phosphate dehydratase, gene mtnB (XC_2369), UniProt Q4UU51, EC 4.2.1.109
  5-(methylsulfanyl)-D-ribulose 1-phosphate = 5-methylsulfanyl-2,3-dioxopentyl phosphate + H2O [RHEA:15549]
  Cofactors: Zn(2+)
  Evidence for the pathway: by sequence model
Step 3 of 6: Enolase-phosphatase E1, gene mtnC (XC_2371), UniProt Q4UU49, EC 3.1.3.77
  5-methylsulfanyl-2,3-dioxopentyl phosphate + H2O = 1,2-dihydroxy-5-(methylsulfanyl)pent-1-en-3-one + phosphate [RHEA:21700]
  Cofactors: Mg(2+)
  Evidence for the pathway: by sequence model
Step 4 of 6: Enolase-phosphatase E1, gene mtnC (XC_2371), UniProt Q4UU49, EC 3.1.3.77
  5-methylsulfanyl-2,3-dioxopentyl phosphate + H2O = 1,2-dihydroxy-5-(methylsulfanyl)pent-1-en-3-one + phosphate [RHEA:21700]
  Cofactors: Mg(2+)
  Evidence for the pathway: by sequence model
Step 5 of 6: Acireductone dioxygenase, gene mtnD (XC_2370), UniProt Q4UU50, EC 1.13.11.54, 1.13.11.53
  1,2-dihydroxy-5-(methylsulfanyl)pent-1-en-3-one + O2 = 3-(methylsulfanyl)propanoate + CO + formate + 2 H(+) [RHEA:14161]
  1,2-dihydroxy-5-(methylsulfanyl)pent-1-en-3-one + O2 = 4-methylsulfanyl-2-oxobutanoate + formate + 2 H(+) [RHEA:24504]
  Cofactors: Fe(2+), Ni(2+)
  Function: Catalyzes 2 different reactions between oxygen and the acireductone 1,2-dihydroxy-3-keto-5-methylthiopentene (DHK-MTPene) depending upon the metal bound in the active site. Fe-containing acireductone dioxygenase (Fe-ARD) produces formate and 2-keto-4-methylthiobutyrate (KMTB), the alpha-ketoacid precursor of methionine in the methionine recycle pathway. Ni-containing acireductone dioxygenase (Ni-ARD) produces methylthiopropionate, carbon monoxide and formate, and does not lie on the methionine recycle pathway.
  Evidence for the pathway: by sequence model
